YJEFN3 (Homo sapiens): relations recorded in Comparative Toxicogenomics Database

YJEFN3 is affected by 2,2',5,5'-tetrachlorobiphenyl [PMID 36804509]; N(alpha)-methyl-L-tryptophan [PMID 31054353]; Resveratrol [PMID 23557933]; aflatoxin B1 [PMID 27153756]; aristolochic acid A [PMID 33212167]; leflunomide [PMID 28988120]; sulforaphane [PMID 31838189]; valproic acid [PMID 29154799].